Possible Homo sapiens genes, matched automatically to the figure's text: STAM, TNF, IRF9, GRAP

Caption: The relevant signaling pathway network and its key role of MXSGD against COVID-19. (A) Pathway to pathway network. Each circle represents a signaling pathway, the larger the circle, the more connected pathways. (B) JAK-STAT signaling pathway affects 3 important downstream signaling pathways, including MAPK signaling pathway, PI3K-Akt signaling pathway and Apoptosis signaling pathway).
Paper: Potential effect of Maxing Shigan decoction against coronavirus disease 2019 (COVID-19) revealed by network pharmacology and experimental verification. Yuan Li, et al. J Ethnopharmacol. 2021 May 10;271:113854-113854. PMC7835541, F3
Pathway figure: Effect of Maxing Shigan decoction against coronavirus disease 2019 (COVID-19) revealed by network pharmacology and experimental verification
